Reaction: ADP-beta-D-ribose + [(1''->2')-ADP-alpha-D-ribose](n-1) = [(1''->2')-ADP-alpha-D-ribose](n) + H2O
Not balanced or not checked.

The same reaction in each source database:
- Rhea: [(1''->2')-ADP-alpha-D-ribose](n) + H2O = [(1''->2')-ADP-alpha-D-ribose](n-1) + ADP-D-ribose

Names: poly(ADP-ribose) glycohydrolase
EC numbers: 3.2.1.143 (poly(ADP-ribose) glycohydrolase)
Source identifiers: Rhea 52216
MetaNetX MNXR169827
